Automatic matches of the figure's words to Homo sapiens gene names (unchecked): SMAD1, SMAD6, TGFB1, NFKB1, SMAD4, SMAD7, SMAD9, SMAD5, SMAD2, SMAD3

Caption: Platelets secrete TGFβ1, which activates the TGFβ/Smad pathway in tumor cells. Upon direct platelet-tumor cell contact, the NF-κB pathway is also activated in tumor cells and synergizes with TGFβ/Smad signaling to induce a rapid EMT, enhance invasiveness and promote metastasis. Activation of neither the TGFβ/Smad nor the NF-κB pathway alone is sufficient to promote metastasis. Thus, platelet-tumor cell contact triggers a synergistic interaction between TGFβ/Smad and NF-κB pathways that is necessary for efficient metastasis. The metastatic potential of tumor cells therefore continues to evolve outside of the primary tumor site in response to platelet-to-tumor cell signaling.
Paper: Direct Signaling Between Platelets and Cancer Cells Induces an Epithelial-Mesenchymal-Like Transition and Promotes Metastasis. Myriam Labelle, et al. Cancer Cell. ;20(5):576-590. PMC3487108, Figure 7
Pathway figure: Direct Signaling Between Platelets and Cancer Cells Induces an Epithelial-Mesenchymal-Like Transition and Promotes Metastasis
